The biosynthetic pathway leading to the biosynthesis of the anthocyanidin
Recent Progress of Flower Colour Modification by Biotechnology. Yoshikazu Tanaka, et al. Int J Mol Sci. 2009 Dec;10(12):5350-5369. PMC2801998, SF1

(a) The biosynthetic pathway leading to the biosynthesis of the anthocyanidin. Anthocyanidin is further modified with glycosyl, acyl, or methyl groups catalysed by glycosyltransferase, acyltransferase and methyltransferase as described in the text. The typical color that each anthocyanidin tend to give is shown, but the actual color depends on various factors as described in the text. Note that though the positions of methylation on the B-ring are shown, methyl groups are added to anthocyanins, not to anthocyanidins. Abbreviations: CHS, chalcone synthase; F3H, flavanone 3-hydroxylase; F3′H, flavonoid 3′-hydroxylase; F3′5′H, flavonoid 3′,5′-hydroxylase; DFR, dihydroflavonol 4-reductase; ANS, anthocyanidin synthase; MT, methyltransferase, GT, glucosyltransferase; AT, acyltransferase; FNS, flavone synthase; FLS, flavonol synthase. (b) Typical blue polyacyl anthocyanins; gentiodelphin from Gentiana triflora and ternatin A1 from Clitoria ternatea.
